SBML model, repository Nathaniel-Wolff/qspio-mkras-vax: Immune Oncology Model (part 2 of 7)

20. Reaction_20: (nothing) => aTreg
   rate = (1 - mwe62b0b13_f460_464b_9428_b2c7ade7d1d1) * mw96a7f6d5_9554_4cfb_b451_7671c71fa2f7 * mwca9ab513_4221_4f2b_9a1a_3f3d876c17b1 * mwbcc662dc_df4a_49d8_90cd_8be2bd704603 * mw8df3b799_75e6_4684_b645_35b370656731 * mw78db7930_046c_43f9_94fc_c31984e9bf64
   Naive T cell activation (antigen-dependent)
21. Reaction_21: nCD4 [V_LN] => (nothing)
   rate = mwe62b0b13_f460_464b_9428_b2c7ade7d1d1 * mw96a7f6d5_9554_4cfb_b451_7671c71fa2f7 * mwca9ab513_4221_4f2b_9a1a_3f3d876c17b1 * mw8df3b799_75e6_4684_b645_35b370656731
   Constitutive Treg activation (antigen-independent)
22. Reaction_22: (nothing) => aTreg
   rate = mwe62b0b13_f460_464b_9428_b2c7ade7d1d1 * mw96a7f6d5_9554_4cfb_b451_7671c71fa2f7 * mwca9ab513_4221_4f2b_9a1a_3f3d876c17b1 * mw8df3b799_75e6_4684_b645_35b370656731 * mw78db7930_046c_43f9_94fc_c31984e9bf64
   Constitutive Treg activation (antigen-independent)
23. Reaction_23: aTreg => (nothing)
   rate = mw574522a5_7539_43bc_9e8f_f3cddb787059 * mw2ad0f58d_f59d_41cb_9637_a40db8923855
   aTreg cell proliferation
24. Reaction_24: (nothing) => Treg [V_LN]
   rate = mw574522a5_7539_43bc_9e8f_f3cddb787059 * mw2ad0f58d_f59d_41cb_9637_a40db8923855
   aTreg cell proliferation
25. Reaction_25: Treg [V_C] => (nothing)
   rate = mwec757291_41fb_4073_8aa4_668d43566094 * mwb4ba23d6_14bb_4152_be58_57c1df243ad4
   T cell death in the central compartment
26. Reaction_26: Treg [V_P] => (nothing)
   rate = mwec757291_41fb_4073_8aa4_668d43566094 * mwfbc85441_c506_4983_913c_102b42ff3db4
   T cell death in the peripheral compartment
27. Reaction_27: Treg [V_LN] => (nothing)
   rate = mwec757291_41fb_4073_8aa4_668d43566094 * mwcde9e31d_a47b_46f2_961a_4642d0d9289e
   T cell death in the lymph node compartment
28. Reaction_28: Treg [V_T] => (nothing)
   rate = mwec757291_41fb_4073_8aa4_668d43566094 * mwf51ffa5c_d490_4e75_87b5_e49121af977f
   Tumor-local homeostatic Treg death (restored 2026-07-13). Bounds the pool so it can sit BELOW its half-saturation density; without it the renewal reaction is forced permanently negative and inverts. Shares the k_Treg_death deuterium anchor with the circulating compartments.
29. Reaction_29: Treg [V_T] => (nothing)
   rate = (1 - mwe62b0b13_f460_464b_9428_b2c7ade7d1d1) * mw1888e430_76c2_48a4_b0c0_cf6e1bf9adce * mwf51ffa5c_d490_4e75_87b5_e49121af977f * mw8039ec29_4246_44f2_a00a_aee3a5af34cb / (mw0437334f_b583_45ed_91ca_2ba10e33bb97^2 + mw8039ec29_4246_44f2_a00a_aee3a5af34cb)
   Induced Treg clearance upon antigen clearance (nTregs persist)
30. Reaction_30: (nothing) => Treg [V_T]
   rate = mw7e034742_53f5_4bfb_8869_3cb9c099be88 * mwf51ffa5c_d490_4e75_87b5_e49121af977f / (1 + mwf51ffa5c_d490_4e75_87b5_e49121af977f / (mwbd8e1506_e56a_47fc_a5f2_b6f5edfdd0a5 * mw17b20b77_5482_4e77_94bb_38244168aa38 + mwcd72394b_81c8_40bc_9136_42237090f102)) * (1 - mw4928de52_01d8_47e9_b79e_6bb321441452 * mw258b31ee_cd58_46e0_9e87_80f0d4b25473 / (mw89239e08_3927_4e84_998e_242427a41932 + mw258b31ee_cd58_46e0_9e87_80f0d4b25473))
   Tumor-local Treg renewal, SATURATING in density (rho_Treg_max*V_T is the half-saturation density, NOT a hard ceiling). Reformulated 2026-07-13 from the unclamped logistic, which -- with the tumoral death removed on 2026-06-17 -- was forced permanently negative and ran as a quadratic sink (see the death reaction above and notes/model/tcell_carrying_capacity_inversion.md). This form is monotone in k_Treg_pro_tumor and in influx at every density, so the Cy throttle that gvax_module appends here (*(1 - Emax_Cy_Treg*...)) now correctly REMOVES Tregs instead of adding them. The pool is bounded by k_Treg_death (restored above), not by the cap. k_Treg_pro_tumor keeps its Ki67 submodel anchor. Mechanism-specific losses remain explicit: Cy depletion (gvax_module) and post-eradication clearance (belo
31. Reaction_31: Treg [V_C] => Treg [V_P]
   rate = mwf3781af7_2ffd_4b2b_89ab_63d13962ce03 * mwb4ba23d6_14bb_4152_be58_57c1df243ad4
   T cell transport into the peripheral compartment
32. Reaction_32: Treg [V_P] => Treg [V_C]
   rate = mw5a3621a4_2694_4a60_8d65_80d173cb9ca6 * mwfbc85441_c506_4983_913c_102b42ff3db4
   T cell transport out of the peripheral compartment
33. Reaction_33: Treg [V_C] => Treg [V_T]
   rate = mw1185573f_505b_4649_a0f1_2781392004b1 * mw17b20b77_5482_4e77_94bb_38244168aa38 * mwb4ba23d6_14bb_4152_be58_57c1df243ad4 * mw0437334f_b583_45ed_91ca_2ba10e33bb97^2 / (mw0437334f_b583_45ed_91ca_2ba10e33bb97^2 + mw8039ec29_4246_44f2_a00a_aee3a5af34cb) * mw0c97758d_409a_4013_b7e5_55dac1de01f9
   T cell transport into the tumor compartment
34. Reaction_34: Treg [V_LN] => Treg [V_C]
   rate = mw5af70b2f_f560_49ee_87bb_10f23f81d38b * mwcde9e31d_a47b_46f2_961a_4642d0d9289e
   T cell transport out of the lymph node compartment
35. Reaction_35: (nothing) => CCL5
   rate = mwcd0d6871_36b7_4448_a54f_7fd8e104a40f * mw0437334f_b583_45ed_91ca_2ba10e33bb97
   CCL5 secretion by PDAC cancer cells (FOXP3-driven)
36. Reaction_36: CCL5 => (nothing)
   rate = mw8f083362_cd76_4cf0_9e4d_a92c46542549 * mwdd0c9ecf_2a09_475b_aa18_5703512f9a75 * mw17b20b77_5482_4e77_94bb_38244168aa38
   CCL5 degradation in tumor compartment
37. Reaction_37: Treg [V_C] => Treg [V_T]
   rate = mw6070bf18_bb36_4b7e_997d_406b004b12ef * mw17b20b77_5482_4e77_94bb_38244168aa38 * mwb4ba23d6_14bb_4152_be58_57c1df243ad4 * mwbb5235db_7ba1_4295_ba7a_8280c3ef17f3 * mw0c97758d_409a_4013_b7e5_55dac1de01f9
   CCR5-dependent Treg recruitment to tumor (CCL5-mediated, selective for Tregs; vascular-access gated H_vasc)
38. Reaction_38: (nothing) => nCD8 [V_C]
   rate = mw3826d12b_1ff8_47f9_88ae_faa618d69c50 / mw85ecd8da_2920_4a08_836c_9ab1eb4ad3e0
   Thymic output of naive T cell to blood
39. Reaction_39: (nothing) => nCD8 [V_P]
   rate = mwbeae849a_04cc_4300_8fee_240f3f3359ad / mw85ecd8da_2920_4a08_836c_9ab1eb4ad3e0 * mw5eac4a37_a657_4789_847f_1d0adedc97ab / (mw2aaef2e4_6479_4056_a4db_28801769bdb4 / mw85ecd8da_2920_4a08_836c_9ab1eb4ad3e0 + mw5eac4a37_a657_4789_847f_1d0adedc97ab)
   Naive T cell proliferation in the peripheral compartment
40. Reaction_40: (nothing) => nCD8 [V_LN]
   rate = mwbeae849a_04cc_4300_8fee_240f3f3359ad / mw85ecd8da_2920_4a08_836c_9ab1eb4ad3e0 * mw1c74ce71_5ae8_4a51_870f_ff00134a56c5 / (mw2aaef2e4_6479_4056_a4db_28801769bdb4 / mw85ecd8da_2920_4a08_836c_9ab1eb4ad3e0 + mw1c74ce71_5ae8_4a51_870f_ff00134a56c5)
   Naive T cell proliferation in the TDLN compartment
41. Reaction_41: nCD8 [V_P] => (nothing)
   rate = mw13b66fa8_6b80_4976_a335_285ef07497e6 * mw5eac4a37_a657_4789_847f_1d0adedc97ab
   Naive T cell death in the peripheral compartment
42. Reaction_42: nCD8 [V_C] => (nothing)
   rate = mw13b66fa8_6b80_4976_a335_285ef07497e6 * mw55e6b9c2_1e7e_484e_b720_27ba92563f4e
   Naive T cell death in the central compartment
43. Reaction_43: nCD8 [V_LN] => (nothing)
   rate = mw13b66fa8_6b80_4976_a335_285ef07497e6 * mw1c74ce71_5ae8_4a51_870f_ff00134a56c5
   Naive T cell death in the TDLN compartment
44. Reaction_44: nCD8 [V_C] => nCD8 [V_P]
   rate = mw0b85bcac_a2fb_4320_83ea_52ed5e99f8bf * mw55e6b9c2_1e7e_484e_b720_27ba92563f4e
   Naive T cell entry into the peripheral compartment
45. Reaction_45: nCD8 [V_P] => nCD8 [V_C]
   rate = mw563f02c9_f9af_4386_ade0_61f66620cbc8 * mw5eac4a37_a657_4789_847f_1d0adedc97ab
   Naive T cell exit from the peripheral compartment
46. Reaction_46: nCD8 [V_C] => nCD8 [V_LN]
   rate = mwe7ad1e36_f4bc_4b59_953a_7606b6b6f042 * mw55e6b9c2_1e7e_484e_b720_27ba92563f4e
   Naive T cell entry into the lymph node
47. Reaction_47: nCD8 [V_LN] => nCD8 [V_C]
   rate = mwf677a313_1ed0_4922_ab8f_7c745c47407a * mw1c74ce71_5ae8_4a51_870f_ff00134a56c5
   Naive T cell exit from the lymph node
48. Reaction_48: nCD8 [V_LN] => (nothing)
   rate = mwb9b73c88_10a9_4181_8795_b89e053d0329 * mw34a75865_dcd4_4a00_b1ef_5d686b0f5fe9 * mw8c14ad38_60ec_4c68_8e7b_06d4f0e02b95 * mw1c74ce71_5ae8_4a51_870f_ff00134a56c5 * mwcd59db70_3cb8_4baa_92f1_c907c5cd4a28
   Naive CD8 T cell activation by mature cDC1 (cross-presentation), licensed by CD4 help (H_CD4_help)
49. Reaction_49: (nothing) => aCD8
   rate = mwb9b73c88_10a9_4181_8795_b89e053d0329 * mw34a75865_dcd4_4a00_b1ef_5d686b0f5fe9 * mw8c14ad38_60ec_4c68_8e7b_06d4f0e02b95 * mw1c74ce71_5ae8_4a51_870f_ff00134a56c5 * mwcd59db70_3cb8_4baa_92f1_c907c5cd4a28 * mw90ec4ee7_8c58_4c79_85ec_c7b4c897cc9d * (1 + mw4b9250d6_3012_4aa1_84e8_251cc1484411 * mwba43aeb1_c845_4ec2_bcf3_90a4da45ec70)
   Naive CD8 -> activated CD8 commitment (x clone diversity). Clonal EXPANSION is carried solely by the 2^N_aT proliferation cascade below (N_aT = N_div_base + N_div_costim*H_CD28 + N_IL2_CD8*IL2hill, Marchingo 2014). The former *n_T_expansion_burst fold-factor here double-counted that expansion (audit V12; the Butz1998 submodel forward model itself sums log2(burst)+N_aT) and was removed.
50. Reaction_50: aCD8 => (nothing)
   rate = mwd073b46d_145a_463a_9258_0b0619bb42f1 / mwb314f10e_9ee7_4ec3_9a75_8551b6ea96c3 * mw7d9aaaae_a4eb_4a7a_9599_af1f0ffb3237
   aCD8 cell proliferation
51. Reaction_51: (nothing) => CD8 [V_LN]
   rate = mwd073b46d_145a_463a_9258_0b0619bb42f1 / mwb314f10e_9ee7_4ec3_9a75_8551b6ea96c3 * 2^mwb314f10e_9ee7_4ec3_9a75_8551b6ea96c3 * mw7d9aaaae_a4eb_4a7a_9599_af1f0ffb3237
   aCD8 cell proliferation
52. Reaction_52: CD8 [V_C] => (nothing)
   rate = mw9d0af3d3_700f_4b91_a392_2c2814814519 * mwb9d8eb6e_1269_47a8_b01b_49f20278955f
   T cell death in the central compartment
53. Reaction_53: CD8 [V_P] => (nothing)
   rate = mw9d0af3d3_700f_4b91_a392_2c2814814519 * mwec62f204_d376_42fb_8295_a0f73fb1b071
   T cell death in the peripheral compartment
54. Reaction_54: CD8 [V_LN] => (nothing)
   rate = mw9d0af3d3_700f_4b91_a392_2c2814814519 * mw55243d89_7e0b_4336_8b2a_361ec7d0c33d
   T cell death in the lymph node compartment
55. Reaction_55: (nothing) => CD8 [V_T]
   rate = mw5d95b5ff_0712_4f97_ac36_3f8c57b32244 * mw6d420699_f54b_433b_95b5_b095e9f17d26 / (1 + mw6be35393_511b_454c_9f40_40eb2e651a8b / (mwccd4f934_5a46_41b9_aef7_771ca6d27964 * mw17b20b77_5482_4e77_94bb_38244168aa38 + mwcd72394b_81c8_40bc_9136_42237090f102))
   Tumor-local CD8 proliferation, SATURATING in density (Blessin-anchored k_pro; rho_CD8_max*V_T is the half-saturation density, NOT a hard ceiling). Reformulated 2026-07-13 from the logistic k_pro*CD8*(1 - CD8/cap): see notes/model/tcell_carrying_capacity_inversion.md. The logistic has no max(0,.) clamp, so once GVAX drove CD8 past the cap the "proliferation" reaction ran as a QUADRATIC SINK whose strength scaled with k_pro -- raising CD8 proliferation destroyed CD8 (4x k_CD8_T_pro -> 0.775x CD8), and influx sensitivity was crushed to a square root. The pools sit AT the cap boundary (d21 CD8/cap ~1.1 at the submodel-anchored theta), so the sign flipped exactly where the model lives. The saturating form is monotone in k_pro and in influx at every density, so behaviour no longer depends on whi
56. Reaction_56: CD8 [V_T] => (nothing)
   rate = mw9d0af3d3_700f_4b91_a392_2c2814814519 * mw6d420699_f54b_433b_95b5_b095e9f17d26 * (1 + mw6d420699_f54b_433b_95b5_b095e9f17d26 / (mwecf9d54a_9947_4543_826c_7af23377b530 * mw17b20b77_5482_4e77_94bb_38244168aa38 + mwcd72394b_81c8_40bc_9136_42237090f102))
   Tumor-local homeostatic CD8 death with a density-dependent CROWDING term (V3 stabilizer, 2026-07-17). Linear apoptosis/AICD k_CD8_death*CD8 plus a quadratic crowding death k_CD8_death*CD8^2/(rho_CD8_crowd*V_T) representing cytokine/nutrient competition (per-cell survival drops as local CD8 density rises). The crowding term is NOT meant to lower the target CD8 level -- it removes the near-critical runaway. With linear birth vs linear death the in-tumor CD8 balance sits at a bifurcation (below it CD8 collapses, above it the coupled tumour/immune loop diverges to NaN; ~30% of prior draws blow up and the ~62 cells/mm^2 target lives on that edge). The C^2 death bounds the high-density branch, converting the explode side into a finite steady state so the high-density regime becomes reachable. Cr
57. Reaction_57: CD8 [V_T] => CD8_pex
   rate = mw09994592_7190_413e_a74a_34b5670608ca * mw6d420699_f54b_433b_95b5_b095e9f17d26 * mw0437334f_b583_45ed_91ca_2ba10e33bb97 / (mw0437334f_b583_45ed_91ca_2ba10e33bb97 + mw73b279d2_4e0a_4f0b_a02f_305e6124324b + mwcd72394b_81c8_40bc_9136_42237090f102) * (1 - mw094dc966_a5e5_4a81_a324_b8ac1561caff) * (1 - mw9f5d085e_2491_4792_8f4b_6c5e8e83425a / (mwca91c7b4_ade6_473a_b770_b43ebc91a749 * mw17b20b77_5482_4e77_94bb_38244168aa38 + mwcd72394b_81c8_40bc_9136_42237090f102))
   Baseline T cell exhaustion from chronic antigen exposure (PDL1-indep; gated by 1-H_PD1_C1 to avoid double-counting with route 4 below). Gateway: enters the progenitor-exhausted (Tpex) reservoir, not terminal.
58. Reaction_58: CD8 [V_T] => CD8_exh
   rate = mw1888e430_76c2_48a4_b0c0_cf6e1bf9adce * mw6d420699_f54b_433b_95b5_b095e9f17d26 * mw8039ec29_4246_44f2_a00a_aee3a5af34cb / (mw0437334f_b583_45ed_91ca_2ba10e33bb97^2 + mw8039ec29_4246_44f2_a00a_aee3a5af34cb)
   T cell clearance upon antigen clearance
59. Reaction_59: CD8 [V_T] => CD8_pex
   rate = mwcba0ae6e_c9b0_4d68_b57c_86503f179ab3 * mw6d420699_f54b_433b_95b5_b095e9f17d26 * mw3142f59e_41af_47d3_a159_500916c7b3a7 / (mw6d420699_f54b_433b_95b5_b095e9f17d26 + mw3142f59e_41af_47d3_a159_500916c7b3a7 + mwcd72394b_81c8_40bc_9136_42237090f102) * (1 - mw9f5d085e_2491_4792_8f4b_6c5e8e83425a / (mwca91c7b4_ade6_473a_b770_b43ebc91a749 * mw17b20b77_5482_4e77_94bb_38244168aa38 + mwcd72394b_81c8_40bc_9136_42237090f102)) * mwa709af10_2d06_45c7_a908_295fab0700fb
   T cell exhaustion from Tregs (gateway: enters Tpex reservoir)
60. Reaction_60: CD8 [V_T] => CD8_pex
   rate = mw35f05aa2_e81b_4e82_9799_5e16cbca4163 * mw6d420699_f54b_433b_95b5_b095e9f17d26 * mw0437334f_b583_45ed_91ca_2ba10e33bb97 / (mw0437334f_b583_45ed_91ca_2ba10e33bb97 + mw6d420699_f54b_433b_95b5_b095e9f17d26 + mwcd72394b_81c8_40bc_9136_42237090f102) * mw094dc966_a5e5_4a81_a324_b8ac1561caff * (1 - mw9f5d085e_2491_4792_8f4b_6c5e8e83425a / (mwca91c7b4_ade6_473a_b770_b43ebc91a749 * mw17b20b77_5482_4e77_94bb_38244168aa38 + mwcd72394b_81c8_40bc_9136_42237090f102))
   T cell exhaustion from cancer (PD-1 mediated; gateway: enters Tpex reservoir)
61. Reaction_61: CD8 [V_T] => CD8_pex
   rate = mw4a6debb3_216a_495a_a630_40f4fe074ac6 * mw6d420699_f54b_433b_95b5_b095e9f17d26 * mwbe6e4d95_9078_405e_8bda_8485c714c819 * (1 - mw9f5d085e_2491_4792_8f4b_6c5e8e83425a / (mwca91c7b4_ade6_473a_b770_b43ebc91a749 * mw17b20b77_5482_4e77_94bb_38244168aa38 + mwcd72394b_81c8_40bc_9136_42237090f102))
   T cell exhaustion from ECM (gateway: enters Tpex reservoir)
62. Reaction_62: CD8_exh => (nothing)
   rate = mw0f947329_30c9_4271_b564_0aef168a31a8 * mwedc2586d_0030_41de_8b3f_cf15ccda7fc9
   Death of terminally exhausted CD8 T cells
63. Reaction_63: CD8_pex => CD8_exh
   rate = mw3058bc27_72f9_4fdd_9ec9_82df79e46f39 * mw9f5d085e_2491_4792_8f4b_6c5e8e83425a
   Differentiation of progenitor-exhausted (Tpex) to terminal exhausted CD8
64. Reaction_64: CD8_pex => (nothing)
   rate = mwec77c0a0_ffe2_4809_b47f_e03da9e5d4d1 * mw9f5d085e_2491_4792_8f4b_6c5e8e83425a
   Death of progenitor-exhausted (Tpex) CD8 (~0.4x terminal, Miller 2019)
65. Reaction_65: CD8_pex => CD8 [V_T]
   rate = mw211b09a9_62ce_46e9_b62d_86b89f7e12f7 * mw9f5d085e_2491_4792_8f4b_6c5e8e83425a
   Constitutive Tpex -> effector reflux (homeostatic stem-like replenishment of functional CD8)
66. Reaction_66: CD8_pex => CD8 [V_T]
   rate = mw7d720848_5b71_40c6_b934_f895786e820f * mw9f5d085e_2491_4792_8f4b_6c5e8e83425a * mw5d2b6c9b_792a_4835_a55d_e0b52e849fe0
   Anti-PD-1 reinvigoration: progenitor-exhausted (Tpex) CD8 reflux to effector pool (terminal cells not rescued; cA-C4)
67. Reaction_67: CD8 [V_C] => CD8 [V_P]
   rate = mw3fb4d231_00f4_42b2_9514_208b92df9ac3 * mwb9d8eb6e_1269_47a8_b01b_49f20278955f
   T cell transport into the peripheral compartment
68. Reaction_68: CD8 [V_P] => CD8 [V_C]
   rate = mw3ed28e9d_20d3_4fc1_b3ce_d359139cbd68 * mwec62f204_d376_42fb_8295_a0f73fb1b071
   T cell transport out of the peripheral compartment
69. Reaction_69: CD8 [V_C] => CD8 [V_T]
   rate = mwe6d88cb4_b2e2_4609_93ee_249d1a514a42 * mw17b20b77_5482_4e77_94bb_38244168aa38 * mwb9d8eb6e_1269_47a8_b01b_49f20278955f * mw0437334f_b583_45ed_91ca_2ba10e33bb97^2 / (mw0437334f_b583_45ed_91ca_2ba10e33bb97^2 + mw8039ec29_4246_44f2_a00a_aee3a5af34cb) * (1 - mw6b0e801b_b982_4dfc_8885_31589a55ff1c) * mw0c97758d_409a_4013_b7e5_55dac1de01f9
   T cell transport into the tumor compartment (reduced by CXCL12-mediated exclusion and vascular-access gating H_vasc). NOTE: the desmoplastic pore barrier (1-H_pore_T) is deliberately NOT applied here — V_T is the whole tumor region including stroma, and V_T.CD8 (matching the observed cd8_density) counts stromal CD8. PDAC immune exclusion keeps CD8 in the stroma but away from cancer nests, which is represented on the KILL rate (1-H_pore_T in k_C_Tcell_eff), not on infiltration into the region.
70. Reaction_70: CD8 [V_LN] => CD8 [V_C]
   rate = mw2d341c44_5e56_48cb_9be7_eee972350eae * mw55243d89_7e0b_4336_8b2a_361ec7d0c33d
   T cell transport out of the lymph node compartment
71. Reaction_71: C1 => C_x
   rate = mw880d6b0e_d86c_4d85_972d_4e2ed13759e4 * mw0c5ae135_8e9b_4e40_8c7f_cffeafb74ffb
   Cancer cell killing by T cells
72. Reaction_72: (nothing) => cDC1 [V_T]
   rate = mwc6a53b9e_bd7f_4d57_9bf9_33b23f43c2ae * mwfc79c61c_932f_4a77_8496_4a4024aabcf1 * mw17b20b77_5482_4e77_94bb_38244168aa38 * (1 - mw40135729_0d4e_49b3_bc60_d9b5b3d17c18) * (1 + mwcc18fd3e_bd2b_4be1_ac86_9feae9bab9dc * mw38152f25_a22c_4f8d_872f_6e9007ee474e)
   cDC1 recruitment into tumor (ECM-impeded)
73. Reaction_73: cDC1 [V_T] => (nothing)
   rate = mwc6a53b9e_bd7f_4d57_9bf9_33b23f43c2ae * mw83c7e224_e83c_48d1_942f_e1fe98d78fbd
   cDC1 death/turnover in tumor
74. Reaction_74: (nothing) => cDC1 [V_LN]
   rate = mwc6a53b9e_bd7f_4d57_9bf9_33b23f43c2ae * mw38d85002_765a_4336_a9c3_15d9eb37a73c * mw69a8fc95_a460_4cf2_aa8f_08e82e8a71d0
   cDC1 recruitment into LN (homeostatic source toward APC0_cDC1_LN)
75. Reaction_75: cDC1 [V_LN] => (nothing)
   rate = mwc6a53b9e_bd7f_4d57_9bf9_33b23f43c2ae * mwa54de2ea_171b_455e_864a_a6ef9b94e136
   cDC1 turnover/death in LN (first-order)
76. Reaction_76: cDC1 [V_T] => mcDC1 [V_T]
   rate = mw30189a9e_8105_463c_9c47_812a71625abe * mw83c7e224_e83c_48d1_942f_e1fe98d78fbd * (1 - (1 - mwb232664f_ae6a_4499_afa9_48b040e89634) * (1 - mwec1c0069_e18d_4603_b1e1_5a3cbcd70044)) * (1 - mwb9749fab_613f_4a3a_85c1_b7154ead3b92) * (1 - mwa4624873_9df9_4500_a5c7_146883a41e73)
   cDC1 maturation in tumor (DAMP+IL12 driven, IL10+TGFb inhibited)
77. Reaction_77: mcDC1 [V_T] => mcDC1 [V_LN]
   rate = mw9f7738c1_f666_4d22_b598_336a774ef9e0 * mwfe1c003e_a6da_4c6d_aa16_da67b767ae69 * (1 - mw40135729_0d4e_49b3_bc60_d9b5b3d17c18)
   mcDC1 migration to lymph node (ECM-impeded)
78. Reaction_78: mcDC1 [V_T] => (nothing)
   rate = mw377beee1_7bb5_410d_88fa_227fbfea1edd * mwfe1c003e_a6da_4c6d_aa16_da67b767ae69
   mcDC1 in-situ death/turnover in tumor (pure death; migration to LN is the separate efflux fate)
79. Reaction_79: mcDC1 [V_LN] => (nothing)
   rate = mw377beee1_7bb5_410d_88fa_227fbfea1edd * mw34a75865_dcd4_4a00_b1ef_5d686b0f5fe9
   mcDC1 death in lymph node
80. Reaction_80: (nothing) => cDC2 [V_T]
   rate = mwc6a53b9e_bd7f_4d57_9bf9_33b23f43c2ae * mw989c2e87_8744_4187_9bdf_1c13532bd3f7 * mw17b20b77_5482_4e77_94bb_38244168aa38 * (1 - mw40135729_0d4e_49b3_bc60_d9b5b3d17c18)
   cDC2 recruitment into tumor (ECM-impeded)
81. Reaction_81: cDC2 [V_T] => (nothing)
   rate = mwc6a53b9e_bd7f_4d57_9bf9_33b23f43c2ae * mwa564ae04_c11c_45e2_b396_545e98cc70af
   cDC2 death/turnover in tumor
82. Reaction_82: (nothing) => cDC2 [V_LN]
   rate = mwc6a53b9e_bd7f_4d57_9bf9_33b23f43c2ae * mw16ead916_bfd4_4b03_9bd2_aeee618061cb * mw69a8fc95_a460_4cf2_aa8f_08e82e8a71d0
   cDC2 recruitment into LN (homeostatic source toward APC0_cDC2_LN)
83. Reaction_83: cDC2 [V_LN] => (nothing)
   rate = mwc6a53b9e_bd7f_4d57_9bf9_33b23f43c2ae * mw663cf84e_4522_4eea_8365_bf9686d16898
   cDC2 turnover/death in LN (first-order)
84. Reaction_84: cDC2 [V_T] => mcDC2 [V_T]
   rate = mw8c654a99_23cc_41b0_9c68_0320559b8c85 * mwa564ae04_c11c_45e2_b396_545e98cc70af * (1 - (1 - mwb232664f_ae6a_4499_afa9_48b040e89634) * (1 - mwec1c0069_e18d_4603_b1e1_5a3cbcd70044)) * (1 - mwb9749fab_613f_4a3a_85c1_b7154ead3b92) * (1 - mwa4624873_9df9_4500_a5c7_146883a41e73)
   cDC2 maturation in tumor (DAMP+IL12 driven, IL10+TGFb inhibited)
85. Reaction_85: mcDC2 [V_T] => mcDC2 [V_LN]
   rate = mw9f7738c1_f666_4d22_b598_336a774ef9e0 * mw4599be52_af4d_444e_b50d_6b2bde91342f * (1 - mw40135729_0d4e_49b3_bc60_d9b5b3d17c18)
   mcDC2 migration to lymph node (ECM-impeded)
86. Reaction_86: mcDC2 [V_T] => (nothing)
   rate = mw377beee1_7bb5_410d_88fa_227fbfea1edd * mw4599be52_af4d_444e_b50d_6b2bde91342f
   mcDC2 in-situ death/turnover in tumor (pure death; migration to LN is the separate efflux fate)
87. Reaction_87: mcDC2 [V_LN] => (nothing)
   rate = mw377beee1_7bb5_410d_88fa_227fbfea1edd * mwd759cb35_a8ef_4a31_a4cf_28bf5240d404
   mcDC2 death in lymph node
88. Reaction_88: M1 [A_e] => M1 [A_s]
   rate = mw28a6f57b_6136_40c5_bba4_a3178ee8e7e5 * mwd906c924_7a54_434b_840e_d684d870a27a * mwf77ac86b_1bc2_4f5a_923f_8d4baf92b04e - mw0918f5dd_b8da_4425_85c6_6d0ac3bf8236 * mw74a2470d_7a80_491a_a6ac_2d352d454365 * mw02431499_2bea_42fb_a815_32c8a2b29091
   MHC translocation
89. Reaction_89: (nothing) => P0 [V_T]
   rate = mw78db7930_046c_43f9_94fc_c31984e9bf64 * mwe8a50210_a8aa_4a4f_a1c9_ed14bfb4bc1a * mw97a8878f_404b_418a_b977_e5b6d48c467d
   Antigen deposition from dying cancer cells
90. Reaction_90: P0 [V_T] => (nothing)
   rate = mwb03168f3_e257_4775_bfc9_b9b4e2324503 * mw1fb55948_c357_4b41_8789_3853ca907f33 * mw17b20b77_5482_4e77_94bb_38244168aa38
   Free antigen degradation
91. Reaction_91: P0 [V_T] => (nothing)
   rate = mw8d49df22_aa0f_486d_a604_5ccdf49efbc2 * mw9795d08a_a645_4d8b_a4c1_3d3cb4093e0f * mw1fb55948_c357_4b41_8789_3853ca907f33 * mw17b20b77_5482_4e77_94bb_38244168aa38
   Antigen uptake by all DC subtypes (cDC1+cDC2)
92. Reaction_92: (nothing) => P0 [V_e]
   rate = mw8d49df22_aa0f_486d_a604_5ccdf49efbc2 * mwcd72394b_81c8_40bc_9136_42237090f102 * mw1fb55948_c357_4b41_8789_3853ca907f33 * mw17d4c5d0_1f98_426a_a16b_e1fad7396fbf
   Antigen uptake by mature antigen presenting cells
93. Reaction_93: P0 [V_e] => p0
   rate = mwb34cee96_34c4_41b2_8ec5_9cf86968f942 * mw616728ae_6ef1_4a95_88f7_423dca4c8599 * mw17d4c5d0_1f98_426a_a16b_e1fad7396fbf
   Antigen degradation in APC endosomes
94. Reaction_94: p0 => (nothing)
   rate = mwb15c4e58_8996_4730_9f10_679061d31b84 * mw69799298_88df_4899_9d0f_74ebe3275e76 * mw17d4c5d0_1f98_426a_a16b_e1fad7396fbf
   Epitope degradation in APC endosomes
95. Reaction_95: p0 + M1 [A_e] => M1p0 [A_e]
   rate = mw6215fdb4_ba35_410b_b0c0_0bd5476e520b * mw69799298_88df_4899_9d0f_74ebe3275e76 * mwd906c924_7a54_434b_840e_d684d870a27a * mwf77ac86b_1bc2_4f5a_923f_8d4baf92b04e
   Antigen-MHC binding in endosome
96. Reaction_96: M1p0 [A_e] => p0 + M1 [A_e]
   rate = mw6bc92d78_ed8d_4dc9_8ce8_3a46daa75e5e * mw6215fdb4_ba35_410b_b0c0_0bd5476e520b * mwd71266f7_cf81_4d12_ab8a_b537099c43d0 * mwf77ac86b_1bc2_4f5a_923f_8d4baf92b04e
   Antigen-MHC unbinding in endosome
97. Reaction_97: M1p0 [A_s] => M1 [A_s]
   rate = mw6bc92d78_ed8d_4dc9_8ce8_3a46daa75e5e * mw6215fdb4_ba35_410b_b0c0_0bd5476e520b * mwde65fc6e_7f79_4914_9505_983dd82f19fd * mw02431499_2bea_42fb_a815_32c8a2b29091
   Antigen-MHC unbinding on APC surface
98. Reaction_98: M1p0 [A_e] => M1p0 [A_s]
   rate = mw28a6f57b_6136_40c5_bba4_a3178ee8e7e5 * mwd71266f7_cf81_4d12_ab8a_b537099c43d0 * mwf77ac86b_1bc2_4f5a_923f_8d4baf92b04e
   Antigen-MHC translocation
99. Reaction_99: (nothing) => P1 [V_T]
   rate = mw90ec4ee7_8c58_4c79_85ec_c7b4c897cc9d * mwefe24b42_7112_40d2_8704_aee56f94ce9b * mw97a8878f_404b_418a_b977_e5b6d48c467d
   Antigen deposition from dying cancer cells
100. Reaction_100: P1 [V_T] => (nothing)
   rate = mw434ffeee_1f41_4ac5_bc8e_5c1c0374304e * mwda0567b8_c0eb_44ff_9f7a_fda5e8398b0b * mw17b20b77_5482_4e77_94bb_38244168aa38
   Free antigen degradation
101. Reaction_101: P1 [V_T] => (nothing)
   rate = mw84346ec1_8275_4ff6_9f1f_a4938fe736a6 * mw9795d08a_a645_4d8b_a4c1_3d3cb4093e0f * mwda0567b8_c0eb_44ff_9f7a_fda5e8398b0b * mw17b20b77_5482_4e77_94bb_38244168aa38
   Antigen uptake by all DC subtypes (cDC1+cDC2)
102. Reaction_102: (nothing) => P1 [V_e]
   rate = mw84346ec1_8275_4ff6_9f1f_a4938fe736a6 * mwcd72394b_81c8_40bc_9136_42237090f102 * mwda0567b8_c0eb_44ff_9f7a_fda5e8398b0b * mw17d4c5d0_1f98_426a_a16b_e1fad7396fbf
   Antigen uptake by mature antigen presenting cells
103. Reaction_103: P1 [V_e] => p1
   rate = mw58f03f8c_f0d7_4e8c_b309_0707d95cf8de * mw41b06360_0508_4d4d_a7f5_582a6a1ad68a * mw17d4c5d0_1f98_426a_a16b_e1fad7396fbf
   Antigen degradation in APC endosomes
104. Reaction_104: p1 => (nothing)
   rate = mwc6368450_194a_4df5_ac08_859a62e71492 * mw6ade1487_cbed_43da_a034_1a8510df31cb * mw17d4c5d0_1f98_426a_a16b_e1fad7396fbf
   Epitope degradation in APC endosomes
105. Reaction_105: p1 + M1 [A_e] => M1p1 [A_e]
   rate = mw47860dfb_aebd_45a6_9cdf_f76ff25163e0 * mw6ade1487_cbed_43da_a034_1a8510df31cb * mwd906c924_7a54_434b_840e_d684d870a27a * mwf77ac86b_1bc2_4f5a_923f_8d4baf92b04e
   Antigen-MHC binding in endosome
106. Reaction_106: M1p1 [A_e] => p1 + M1 [A_e]
   rate = mw2e596f82_ff92_40d2_8544_1c52f1c57bdd * mw47860dfb_aebd_45a6_9cdf_f76ff25163e0 * mwb4bb71d0_4ca5_4930_84ae_981416d1d83d * mwf77ac86b_1bc2_4f5a_923f_8d4baf92b04e
   Antigen-MHC unbinding in endosome
107. Reaction_107: M1p1 [A_s] => M1 [A_s]
   rate = mw2e596f82_ff92_40d2_8544_1c52f1c57bdd * mw47860dfb_aebd_45a6_9cdf_f76ff25163e0 * mwb37cd0bb_22f1_44ab_9e4f_27fc6f39b151 * mw02431499_2bea_42fb_a815_32c8a2b29091
   Antigen-MHC unbinding on APC surface
108. Reaction_108: M1p1 [A_e] => M1p1 [A_s]
   rate = mw28a6f57b_6136_40c5_bba4_a3178ee8e7e5 * mwb4bb71d0_4ca5_4930_84ae_981416d1d83d * mwf77ac86b_1bc2_4f5a_923f_8d4baf92b04e
   Antigen-MHC translocation
109. Reaction_109: aPD1 [V_C] <=> aPD1 [V_P]
   rate = mw44e8d87b_c8e7_4d53_b435_283c78878d26 * (mw49dd7dd4_152b_41c4_a320_bdd9448d4dde / mw7ffaae4b_1a3b_447c_9b7b_4a399dbb401d - mw93cffb4b_cba5_4641_aac9_c35d8173509a / mw48d0e0ea_6443_4a41_aba7_c18f23cb7476)
   aPD1 diffusive transport to peripheral compartment
110. Reaction_110: aPD1 [V_C] <=> aPD1 [V_T]
   rate = mw0b2592ee_baa6_40d3_8057_6eefa9f67f45 * (mw49dd7dd4_152b_41c4_a320_bdd9448d4dde / mw7ffaae4b_1a3b_447c_9b7b_4a399dbb401d - mw28e6fda8_e764_4cff_bfd5_7c58835e6153 / mwf36ccd22_48a2_4de5_9c94_ede19943c114)
   aPD1 diffusive transport to tumor compartment
111. Reaction_111: aPD1 [V_C] <=> aPD1 [V_LN]
   rate = mw41f94840_769f_4951_8bfc_ea61bd4a7d32 * (mw49dd7dd4_152b_41c4_a320_bdd9448d4dde / mw7ffaae4b_1a3b_447c_9b7b_4a399dbb401d - mw75201014_3d81_456a_876f_6c5a9a595b5a / mw872a0523_94e3_4907_8398_036e12557a27)
   aPD1 diffusive transport to lymph node compartment
112. Reaction_112: aPD1 [V_T] => aPD1 [V_LN]
   rate = mw5ff69e8a_cea5_41ca_a0b8_96a631b5b181 * mw17b20b77_5482_4e77_94bb_38244168aa38 * mw28e6fda8_e764_4cff_bfd5_7c58835e6153 / mwf36ccd22_48a2_4de5_9c94_ede19943c114
   aPD1 convective transport from tumor to lymph node
113. Reaction_113: aPD1 [V_LN] => aPD1 [V_C]
   rate = mw5ff69e8a_cea5_41ca_a0b8_96a631b5b181 * mw17b20b77_5482_4e77_94bb_38244168aa38 * mw75201014_3d81_456a_876f_6c5a9a595b5a / mw872a0523_94e3_4907_8398_036e12557a27
   aPD1 convective transport from lymph node to central